Transcription factor: HMOX1 (heme oxygenase 1)
Species: Homo sapiens
Database: OmniPath curated transcription factor targets

Targets, with the resources that list them (1):
- HEBP1 (heme binding protein 1): KEGG
